Pathway figure: Metabolic pathway of GABA production from the TCA cycle (adapted from Sahab et al
Paper: Biosynthesis of Gamma-Aminobutyric Acid (GABA) by Lactiplantibacillus plantarum in Fermented Food Production. Massimo Iorizzo, et al. Curr Issues Mol Biol. 2024 Jan;46(1). PMC10814391, F2
Text mining of the figure suggests these Homo sapiens genes: PDP1, DLAT, DLD, PDHA1, PDHA2, PDHB, PDHX, GLUD1, UGDH, H6PD, CRYL1, GAD1, GAD2, ABAT, ALDH5A1

Caption: Metabolic pathway of GABA production from the TCA cycle (adapted from Sahab et al. [11]). For higher clarity, this scheme reports only enzymes and relevant substrates/products, omitting coenzymes and other compounds involved in the reactions showed. Abbreviations: PDH, pyruvate dehydrogenase; GDH, glutamate dehydrogenase; GAD, glutamate decarboxylase; GABA-T, GABA transaminase; SSADH, succinic semialdehyde dehydrogenase
